Automatic matches of the figure's words to Homo sapiens gene names (unchecked): PDGFRA, KIT, PTEN, NF1, RAF1, PHLPP2, DUSP4, TSC1, RHEB, EIF4B, CDK2, CTNNB1

Caption: Sometimes dysregulated expression of growth factor receptors occurs by increased expression, genetic translocations or genomic amplifications which can lead to activation of the Ras/Raf/MEK/ERK, Ras/PI3K/PTEN/Akt/mTOR and other signaling pathways. Alternatively chromosomal translocations can occur in non-receptor kinases and other genes which result in activation of these pathways. Genes in the Ras/Raf/MEK/ERK and Ras/PI3K/PTEN/Akt/mTOR pathways that have activating mutations detected in human cancer and proliferative diseases are indicated in red ovals and squares. Tumor suppressor genes inactivated in certain cancer are indicated in black squares or octagons. Other key genes are indicated in green ovals. Red arrows indicate activating events in pathways. Blocked black arrows indicating inactivating events in pathways.
Paper: Deregulation of the EGFR/PI3K/PTEN/Akt/mTORC1 pathway in breast cancer: possibilities for therapeutic intervention. Nicole M. Davis, et al. Oncotarget. 2014 Jul;5(13):4603-4650. PMC4148087, F2
Pathway figure: Deregulation of the EGFR/PI3K/PTEN/Akt/mTORC1 pathway in breast cancer: possibilities for therapeutic intervention
